AREG: innate immunity interactions
Curated in InnateDB. Organism: Homo sapiens.

AREG interacts with KRTAP10-3 (physical association). two hybrid, PMID 25416956